Organism: Acaryochloris marina (strain MBIC 11017)

Sub-pathway: 3-deoxy-D-manno-octulosonate from D-ribulose 5-phosphate
Step 2 of 3: 2-dehydro-3-deoxyphosphooctonate aldolase, gene kdsA (AM1_2195), UniProt B0BZZ8, EC 2.5.1.55
  D-arabinose 5-phosphate + phosphoenolpyruvate + H2O = 3-deoxy-alpha-D-manno-2-octulosonate-8-phosphate + phosphate [RHEA:14053]
  Location: Cytoplasm
  Evidence for the pathway: by sequence model

Pathway: 3-deoxy-D-manno-octulosonate biosynthesis (carbohydrate biosynthesis) in Acaryochloris marina (strain MBIC 11017).
